Prkag2 (MGI:MGI:1336153)
GO-CAM causal activity model. Organism: Mus musculus.

Annotated activities:
- Prkag2 has AMP-activated protein kinase activity [author statement supported by traceable reference: PMID 10098881]